Left side:
- 3-hydroxypentacecilide A: CHEBI:156411; formula C25H34O5, charge 0; SMILES C[C@@H]1Cc2c3c(cc(O)c2C(=O)O1)O[C@@]1(C)CC[C@H]2C(C)(C)[C@@H](O)CC[C@]2(C)[C@@H]1C3
- A [hydrogen acceptor]: CHEBI:13193; formula R, charge 0; SMILES *
Right side:
- chrodrimanin C: CHEBI:156412; formula C25H32O5, charge 0; SMILES C[C@@H]1Cc2c3c(cc(O)c2C(=O)O1)O[C@@]1(C)CC[C@H]2C(C)(C)C(=O)CC[C@]2(C)[C@@H]1C3
- AH2 [hydrogen donor]: CHEBI:17499; formula H2R, charge 0; SMILES [H]*[H]
Reaction SMILES (left to right): [H][C@@]12CC3=C4C[C@@H](C)OC(=O)C4=C(O)C=C3O[C@@]1(C)CC[C@@]1([H])C(C)(C)[C@@H](O)CC[C@]21C.*>>[H][C@@]12CC3=C4C[C@@H](C)OC(=O)C4=C(O)C=C3O[C@@]1(C)CC[C@@]1([H])C(C)(C)C(=O)CC[C@]21C.[H]*[H]
Status: approved, chemically balanced.

Enzymes curated in Swiss-Prot (1 proteins, 1 organisms):
- Talaromyces verruculosus (Penicillium verruculosum): cdmF, Short-chain dehydrogenase/reductase cdmF (A0A3G9HAL8; physiological direction left-to-right; experimental; PMID:30417647)

Literature: PMID:30417647

These participants make up RHEA:65264: 3-hydroxypentacecilide A + A = chrodrimanin C + AH2
